Pathway figure: Specialized Pro-Resolving Mediators Mitigate Cancer-Related Inflammation: Role of Tumor-Associated Macrophages and Therapeutic Opportunities
Paper: Specialized Pro-Resolving Mediators Mitigate Cancer-Related Inflammation: Role of Tumor-Associated Macrophages and Therapeutic Opportunities. Margot Lavy, et al. Front Immunol. 2021;12:702785. PMC8278519, F2
Candidate Homo sapiens genes, from OCR of the figure and alias matching: IFNG, IL4, LIF, LOX
Candidate Mus musculus genes, from OCR of the figure and alias matching: Ifng, Il4, Csf1, Lif, Lox

Caption: Diversity of macrophages’ phenotypes. (A) Monocytes can be differentiated in vitro either in pro-inflammatory M1-like macrophages or in anti-inflammatory M2-like macrophages upon various external stimuli. M1-like macrophages are involved in microbicidal and tumoricidal activities. M2-like macrophages have pro-resolving functions and are involved in tissue repair. In cancer settings, TAM, associated to a M2-like phenotype, support tumor progression and mitigate tumor response to anticancer treatments through production of proteases, angiogenic and growth factors. (B) During efferocytosis of apoptotic cells, macrophages undergo a reprogramming toward a pro-resolving phenotype. Macrophages receive an important metabolic load from these engulfed cells that induce metabolic modifications such as activation of the putrescine pathway or increased glycolysis that supports actin polymerization and cell clearance. Pro-resolving macrophages express 12/15-LOX and turn off production of pro-inflammatory cytokines for production of IL-10, TGF-β and IFN-β that participate in inflammation resolution.
